luteothin monooxygenase
Rhea reaction RHEA:58824

Enzyme classification: EC 1.14.15.37, luteothin monooxygenase
Equation: luteothin + 4 reduced [2Fe-2S]-[ferredoxin] + 2 O2 + 4 H(+) = aureothin + 4 oxidized [2Fe-2S]-[ferredoxin] + 3 H2O
Left side:
- luteothin [deoxyaureothin]: CHEBI:142840; formula C22H25NO5, charge 0; SMILES COc1oc(CC/C(C)=C/C(C)=C/c2ccc([N+](=O)[O-])cc2)c(C)c(=O)c1C
- 4 x reduced [2Fe-2S]-[ferredoxin]: GENERIC:10001; reactive part [2Fe-2S](1+) (CHEBI:33738)
- 4 x H(+) [hydron]: CHEBI:15378; formula H, charge 1; SMILES [H+]
- 2 x O2 [dioxygen]: CHEBI:15379; formula O2, charge 0; SMILES O=O
Right side:
- aureothin: CHEBI:80024; formula C22H23NO6, charge 0; SMILES COc1oc([C@H]2C/C(=C/C(C)=C/c3ccc([N+](=O)[O-])cc3)CO2)c(C)c(=O)c1C
- 4 x oxidized [2Fe-2S]-[ferredoxin]: GENERIC:10000; reactive part [2Fe-2S](2+) (CHEBI:33737)
- 3 x H2O [water]: CHEBI:15377; formula H2O, charge 0; SMILES O
Reaction SMILES (left to right): COC1=C(C)C(=O)C(C)=C(CC/C(C)=C/C(C)=C/C2=CC=C([N+](=O)[O-])C=C2)O1.S1[Fe]S[Fe+]1.S1[Fe]S[Fe+]1.S1[Fe]S[Fe+]1.S1[Fe]S[Fe+]1.O=O.O=O.[H+].[H+].[H+].[H+]>>[H][C@]1(C2=C(C)C(=O)C(C)=C(OC)O2)C/C(=C/C(C)=C/C2=CC=C([N+](=O)[O-])C=C2)CO1.S1[Fe+]S[Fe+]1.S1[Fe+]S[Fe+]1.S1[Fe+]S[Fe+]1.S1[Fe+]S[Fe+]1.[H]O[H].[H]O[H].[H]O[H]
Status: approved, chemically balanced.
Cross-references: MetaCyc RXN-20210

Enzymes curated in Swiss-Prot (1 proteins, 1 organisms):
- Streptomyces thioluteus: aurH, Luteothin monooxygenase (Q70KH6; physiological direction left-to-right; experimental; PMID:18855960, PMID:21280577, PMID:15612710)

Literature: PMID:15612710, PMID:17763486
